Protein sumoylation in Human herpesvirus 8 type P (isolate GK18) (HHV-8) (Kaposi's sarcoma-associated herpesvirus)

Class: Protein modification

Member: E3 SUMO-protein ligase K-bZIP, gene K8, UniProt Q2HR82, EC 2.3.2.-
  Function: SUMO E3 ligase that plays a role in viral gene regulation and is essential for viral reactivation (PubMed:17652396, PubMed:20034935). Disrupts host G1 cell cycle control thus allowing viral transcription and translation to proceed at the early stages of infection. Catalyzes its own SUMO modification as well as that of its interacting partners such as host TP53 and RB1. Regulates viral gene expression and reactivation and may mediate the SUMOylation of viral promoters in the low methylated 'Lys-9' histone H3 (H3K9me) region which results in a diminution of viral gene expression after reactivation (PubMed:26197391). SUMOylates also host histone lysine demethylase 4A/KDM4A, an essential step for complete enrichment of SUMO-2/3 on the viral genome during viral transactivation and reactivation (PubMed:28212444).
